Subunit: ATG3
Organism: Homo sapiens

Complexes listed under this subunit:
- ATG12 x4, ATG16L1 x4, ATG5 x4, ATG3 x4 [PDB; PDB:4naw]